Relations of Homo sapiens SMC4 in Comparative Toxicogenomics Database, through Pathway Commons
Gene-to-gene relations here were derived automatically, often by joining two papers through a shared chemical. They need not mean that one gene acts on the other.

SMC4 has its state changed by ADIPOQ [PMID 19081562, 27156127]; AKR1C3 [PMID 19010312, 20036328, 27156127]; BMP15 [PMID 22366471, 27156127]; BMP2 [PMID 23313114, 27156127]; CGA [PMID 19501113, 20378682, 22451503, 27156127]; CGB3 [PMID 8263139, 18191855, 19368227, 20130263, 22429990, 22461451 and 2 more]; CGB5 [PMID 8263139, 18191855, 19368227, 20130263, 22429990, 22461451 and 2 more]; CGB8 [PMID 8263139, 18191855, 19368227, 20130263, 22429990, 22461451 and 2 more]; COMT [PMID 15288375, 27156127]; CYP19A1 [PMID 9435150, 16024248, 16030167, 16054388, 16569475, 21259292 and 4 more]; CYP1A1 [PMID 27156127, 31374317]; CYP2C19 [PMID 9714305, 27156127]; ESR1 [PMID 16061840, 27156127]; ESRRA [PMID 20351196, 27156127]; FGF8 [PMID 27156127]; FGF9 [PMID 22798350, 27156127]; FSHB [PMID 8263139, 17028438, 18535249, 19081562, 19501113, 22067323 and 12 more]; GDF9 [PMID 22366471, 27156127]; HSD17B1 [PMID 16054388, 18855374, 27156127]; HSD17B12 [PMID 16166196, 17280614, 17641292, 27156127]; HSD17B2 [PMID 16054388, 27156127]; HSD17B4 [PMID 16054388, 27156127]; HSD17B7 [PMID 16054388, 27156127]; IGF1 [PMID 17656051, 19081562, 21239528, 21315524, 22798350, 23152920 and 2 more]; IGF2 [PMID 24055520, 27156127].
SMC4 has its state changed by LHB [PMID 8263139, 19394185, 23433069, 27156127]; NAMPT [PMID 23315983, 27156127]; PRL [PMID 2943108, 12650681, 27156127]; SULT1E1 [PMID 27156127]; TGFB1 [PMID 18635743, 27156127]; TNF [PMID 16030167, 27156127].
SMC4 is affected by 17beta-estradiol [PMID 16474171, 19167446, 27156127]; 2,3-dimethoxynaphthalene-1,4-dione [PMID 17547211, 19031421]; 2-methylcholine [PMID 21179406]; Arsenic Trioxide [PMID 17547211]; Bisphenol B [PMID 32387340]; CGP 52608 [PMID 28238834]; Dasatinib [PMID 20579391]; Enterolactone [PMID 19167446]; FR900359 [PMID 37730182]; Mercury [PMID 17547211]; N-Nitrosopyrrolidine [PMID 32234424]; N-methyl-4-phenylpyridinium [PMID 24810058]; Resveratrol [PMID 15767336, 19167446, 23557933]; acetylsalicylic acid [PMID 11906190]; aflatoxin B1 [PMID 20106945, 27153756]; all-trans-retinoic acid [PMID 15498508, 33167477]; antimycin A [PMID 33512557]; aristolochic acid A [PMID 33212167]; azathioprine [PMID 22623647]; benzene [PMID 19162166]; benzo[a]pyrene diol epoxide I [PMID 19150397, 20018196, 20382639]; bis(2-chloroethyl) sulfide [PMID 25102026]; bisphenol A [PMID 16474171, 25181051, 26982218, 29275510, 32145629, 32387340 and 1 more]; cadmium atom [PMID 21120746]; cadmium dichloride [PMID 26472689].
SMC4 is affected by caffeine [PMID 35688186]; calcitriol [PMID 21592394]; carbamazepine [PMID 25979313]; cisplatin [PMID 27392435]; coumestrol [PMID 19167446]; cyclosporin A [PMID 19159671, 19770486, 20106945, 21632981, 27989131]; deguelin [PMID 33512557]; doxorubicin [PMID 29803840]; genistein [PMID 16474171]; geraniol [PMID 27683099]; hydrogen peroxide [PMID 23410634]; ivermectin [PMID 32959892]; lead(0) [PMID 28903495]; leflunomide [PMID 28988120]; lucanthone [PMID 21148553]; menadione [PMID 23410634]; methyl methanesulfonate [PMID 23649840]; nickel atom [PMID 19031421]; palbociclib [PMID 22869556]; paracetamol [PMID 22230336]; perfluorononanoic acid [PMID 32588087]; phorbol 13-acetate 12-myristate [PMID 19031421]; polychlorobiphenyl [PMID 16474171]; progesterone [PMID 21795739]; propanal [PMID 26079696].
SMC4 is affected by ribonucleotide; rotenone [PMID 33512557]; sodium arsenite [PMID 29301061]; sunitinib [PMID 31533062]; tamibarotene [PMID 15498508]; tebufenpyrad [PMID 33512557]; tert-butyl hydroperoxide [PMID 15336504, 23410634]; testosterone [PMID 21592394, 33359661]; troglitazone [PMID 19140230]; valproic acid [PMID 29154799].
SMC4 is in a complex with ESR1; RORA.